Azatadine H1-Antihistamine Immune Response Action Pathway (SMP0175078, PW176765)

Organism: Homo sapiens
Category: Metabolite Pathway / Drug Action

Summary
Azatadine is a H1-antihistamine. H1-antihistamines interfere with the agonist action of histamine at the H1 receptor and are administered to attenuate inflammatory process in order to treat conditions such as allergic rhinitis, allergic conjunctivitis, and urticaria. Reducing the activity of the NF-κB immune response transcription factor through the phospholipase C and the phosphatidylinositol (PIP2) signalling pathways also decreases antigen presentation and the expression of pro-inflammatory cytokines, cell adhesion molecules, and chemotactic factors. Furthermore, lowering calcium ion concentration leads to increased mast cell stability which reduces further histamine release. First-generation antihistamines readily cross the blood-brain barrier and cause sedation and other adverse central nervous system (CNS) effects (e.g. nervousness and insomnia). Second-generation antihistamines are more selective for H1-receptors of the peripheral nervous system (PNS) and do not cross the blood-brain barrier. Consequently, these newer drugs elicit fewer adverse drug reactions.

Proteins
Nuclear factor NF-kappa-B p105 subunit (NFKB1, P19838); Inositol 1,4,5-trisphosphate receptor type 1 (ITPR1, Q14643); Protein kinase C alpha type (PRKCA, P17252); Voltage-dependent P/Q-type calcium channel subunit alpha-1A (CACNA1A, O00555); Voltage-dependent L-type calcium channel subunit beta-1 (CACNB1, Q02641); Voltage-dependent calcium channel subunit alpha-2/delta-2 (CACNA2D2, Q9NY47); Histamine H1 receptor (HRH1, P35367); Phospholipase

Genes in the diagram
PRKCB, GNAQ, PLCB1

Compounds and other labels in the diagram
Antigen; Azatadine; Calcium; diacylglycerol; Histamine; Inhibition; Inositol 1,4,5-trisphosphate; Phosphatidylinositol 4,5-bisphosphate; Protein

References
PMID 22035879, PMID 7913608, PMID 2174351, PMID 29126136, PMID 11118617, PMID 10760467, PMID 9628581, PMID 7945203, PMID 7852357, PMID 7500840, PMID 11176968, PMID 10049321, PMID 8898206, PMID 1385409, PMID 1309651, PMID 7916667, PMID 9880589, PMID 10766861, PMID 10762351, PMID 3755548